RBM4B: innate immunity interactions
Curated in InnateDB. Organism: Homo sapiens.

- SUZ12 physically associates with RBM4B (physical association). anti bait coimmunoprecipitation, epithelial cell, prostate gland, PMID 24457600